Regulated entity: URI1
Type: protein
Organism: Homo sapiens
Identifier: O94763
Protein name: Unconventional prefoldin RPB5 interactor 1

Curated causal relations that act on it:
RPS6KB1 (Ribosomal protein S6 kinase beta-1) down-regulates the activity of URI1 by phosphorylation at Ser372 (AKRKRKNsTGSGHSA).
  Evidence (PMID 17936702; Homo sapiens, HeLa cell): Here we report that the prefoldin chaperone URI represents a mitochondrial substrate of S6K1. In growth factor-deprived or rapamycin-treated cells, URI forms stable complexes with protein phosphatase (PP)1gamma at mitochondria, thereby inhibiting the activity of the bound enzyme. Growth factor stimulation induces disassembly of URI/PP1gamma complexes through S6K1-mediated phosphorylation of URI at serine 371.